N-(4-(4-methyl-6-oxo-1,4,5,6-tetrahydropyridazin-3-yl)phenyl)acetamide
Canis lupus familiaris, Comparative Toxicogenomics Database, MeSH C414222

Effects on cell and tissue processes:
- N-(4-(4-methyl-6-oxo-1,4,5,6-tetrahydropyridazin-3-yl)phenyl)acetamide results in decreased regulation of blood pressure, in Cardiovascular System (PMID 17982006)
- N-(4-(4-methyl-6-oxo-1,4,5,6-tetrahydropyridazin-3-yl)phenyl)acetamide results in decreased regulation of heart rate, in Heart (PMID 17982006)
